A KEGG ortholog group

Pathways:
Quorum sensing (map02024)

Functional classification:
KEGG Orthology (KO) > Brite Hierarchies > Protein families: signaling and cellular processes > Bacterial toxins
Bacterial toxins > Type III toxins: Intracellular toxins > Others > this ortholog

Name of this ortholog: toxin A/B
KEGG ortholog K11063
Symbol: tcdAB

References:
Voth DE and Ballard JD. Clostridium difficile toxins: mechanism of action and role in disease. Clin Microbiol Rev 18:247-63 (2005) doi:10.1128/CMR.18.2.247-263.2005
Murase T et al. Structural basis for antibody recognition in the receptor-binding domains of toxins A and B from Clostridium difficile. J Biol Chem 289:2331-43 (2014) doi:10.1074/jbc.M113.505917
